A drug

Properties
Formula: C41H50N8O8
Exact mass: 782.3752
Mol weight: 782.88

Efficacy
Antiviral, NS5A inhibitor

Targets
HCV NS5A

Pathways of the targets
Viral genome structure (ko03230)
Viral replication (ko03240)
Hepatitis C (ko05160)

Class
Antiviral
DG03198  Anti-HCV agent
DG01999  HCV NS5A inhibitor

Name of this drug: Coblopasvir (INN)
KEGG drug D12247

Classification
Anatomical Therapeutic Chemical (ATC) classification > J ANTIINFECTIVES FOR SYSTEMIC USE > J05 ANTIVIRALS FOR SYSTEMIC USE > J05A DIRECT ACTING ANTIVIRALS > J05AP Antivirals for treatment of HCV infections > J05AP12 Coblopasvir
Drug groups > Antiviral > DG03198  Anti-HCV agent > DG01999  HCV NS5A inhibitor
Antimicrobials > Antivirals > Genome replication inhibitor > HCV NS5A/NS5B inhibitor

Comment
ATC code: J05AP12

Cross-references
CAS: 1312608-46-0
PubChem: 497620660
